MNXR133692: D-amino-acid oxidase

Reaction: D-isoleucine + O2 + H2O = 3-methyl-2-oxopentanoate + NH4(+) + H2O2
Mass and charge balanced.
Compounds:
- D-isoleucine (MNXM11281; chebi:193151), C6H13NO2, charge 0, SMILES CC[C@@H](C)[C@@H]([NH3+])C(=O)[O-]
- O2 (MNXM735438; chebi:15379), O2, charge 0, SMILES O=O
- H2O (WATER; mnx:WATER), H2O, charge 0, SMILES [H]O[H]
- 3-methyl-2-oxopentanoate (MNXM1363844; chebi:28654), C6H9O3, charge -1, SMILES CCC(C)C(=O)C(=O)[O-]
- NH4(+) (MNXM729302; chebi:28938), H4N, charge 1, SMILES [H][N+]([H])([H])[H]
- H2O2 (MNXM732620; chebi:16240), H2O2, charge 0, SMILES [H]OO[H]
EC numbers: 1.4.3.3 (D-amino-acid oxidase)

The same reaction in each source database:
- SABIO-RK 8112: H2O + O2 + D-Isoleucine = NH3 + H2O2 + 3-Methyl-2-oxopentanoate
